Caption: Schematic of the metabolic interaction of the engineered microbial consortia with K. pneumoniae S. oneidensis in a hierarchical way. Lactate was produced by K. pneumoniae from glucose and xylose which was fed to S. oneidensis as carbon source and electron donor to generate electricity in MFCs. To direct more carbon flux to lactate biosynthesis of K. pneumoniae, we eliminated the ethanol and acetate pathway via deleting phosphotransacetylase gene (pta) and alcohol dehydrogenase gene (adhE) and further constructed a synthesis and delivery system through expressing a lactate dehydrogenase gene (ldhD) and a lactate transporter gene (lldP). To increase S. oneidensis adhesion to the carbon electrode to compete the surface of electrode and further facilitate flavin-mediated electron transfer, a biosynthetic flavins pathway (from Bacillus subtilis) was expressed in a highly hydrophobic S. oneidensis strain CP-S1.
Paper: Engineering Microbial Consortia for High-Performance Cellulosic Hydrolyzates-Fed Microbial Fuel Cells. Feng Li, et al. Front Microbiol. 2019;10:409. PMC6432859, Figure 1
Pathway figure: Schematic of the metabolic interaction of the engineered microbial consortia with K
